hsa-miR-374a-3p
Homo sapiens, DIANA-TarBase

Experimentally supported targets (50):
ARK2N, ZNF655, MCOLN2, SIN3B, MYCBP2, ERCC5, MARCKS, VKORC1L1, KPNA5, CAND1, CCNYL1, FAM3C, PLEKHH1, VLDLR, PCGF5, SMPD3, ATP7A, NPTXR, VPS26A, MCFD2, HSP90AA1, VEGFA, RIF1, DENND4C, GHR,
KCNJ3, PCMTD1, FAM117B, PPP1R2, ALDH1A1, YME1L1, ALDH2, PDIA6, ZFP3, CAPN2, IAPP, SMIM12, UTRN, NRP1, NEK4, SH3BGRL2, CHD5, CRLS1, STAG2, CHD4, PDLIM5, CSPP1, AFF1, SORT1, HSP90B1
